EC 1.10.5.1: ribosyldihydronicotinamide dehydrogenase (quinone)

Other names: NQO2; NRH:quinone oxidoreductase 2; N-ribosyldihydronicotinamide dehydrogenase (quinone); QR2; quinone reductase 2
Class: Oxidoreductases (EC 1.-.-.-) > Acting on diphenols and related substances as donors (EC 1.10.-.-) > With a quinone or related compound as acceptor (EC 1.10.5.-)
Reaction catalysed:
- 1-(beta-D-ribofuranosyl)-1,4-dihydronicotinamide + a quinone + H(+) = beta-nicotinamide D-riboside + a quinol
Rhea reactions: 1-(beta-D-ribofuranosyl)-1,4-dihydronicotinamide + a quinone + H(+) = beta-nicotinamide D-riboside + a quinol (RHEA:12364)
Comments:
- Unlike EC 1.6.5.2, this quinone reductase cannot use NADH or NADPH; instead it uses N-ribosyl- and N-alkyldihydronicotinamides.
- Polycyclic aromatic hydrocarbons, such as benz[a]anthracene, and the estrogens 17beta-estradiol and diethylstilbestrol are potent inhibitors, but dicoumarol is only a very weak inhibitor.
- This enzyme can catalyze both 2-electron and 4-electron reductions, but one-electron acceptors, such as potassium ferricyanide, cannot be reduced.
- Formerly EC 1.10.99.2.
Cofactors recorded on its proteins: Zn(2+) (4), FAD (4)

Swiss-Prot proteins (4 in 4 organisms):
- Homo sapiens (Human): NQO2 (P16083)
- Mus musculus (Mouse): Nqo2 (Q9JI75)
- Pongo abelii (Sumatran orangutan) (Pongo pygmaeus abelii): NQO2 (Q5RBB9)
- Rattus norvegicus (Rat): Nqo2 (Q6AY80)
